Ganglioside SB1a(d18:0)

SwissLipids class SLM:000758381.
Synonyms: 3-O-sulfo-beta-D-galactosyl-(1->3)-N-acetyl-beta-D-galactosaminyl-(1->4)-(3-O-sulfo)-beta-D-galactosyl-(1->4)-beta-D-glucosyl-(1<->1')-ceramide(d18:0)(2-)
Parent class: 3-O-sulfo-beta-D-galactosyl-(1->3)-N-acetyl-beta-D-galactosaminyl-(1->4)-(3-O-sulfo)-beta-D-galactosyl-(1->4)-beta-D-glucosyl-(11')-ceramide(2-)
Formula: C45H79N2O29S2R
SMILES: O[C@H]1[C@H](O[C@@H](O[C@@H]2[C@H]([C@H](O[C@@H]3[C@H](OS(=O)(=O)[O-])[C@H]([C@H](O[C@@H]4[C@H](O[C@@H](OC[C@@H]([C@@H](CCCCCCCCCCCCCCC)O)NC(=O)*)[C@@H]([C@H]4O)O)CO)O[C@@H]3CO)O)O[C@H](CO)[C@@H]2O)NC(C)=O)[C@@H]([C@H]1OS(=O)(=O)[O-])O)CO
ChEBI: CHEBI:142173
Lipid structures in the class: 85